Organism: Pseudomonas putida (strain W619)

Sub-pathway: L-isoleucine from 2-oxobutanoate
Step 2 of 4: Ketol-acid reductoisomerase (NADP(+)), gene ilvC (PputW619_0756), UniProt B1J2D7, EC 1.1.1.86
  (2R)-2,3-dihydroxy-3-methylbutanoate + NADP(+) = (2S)-2-acetolactate + NADPH + H(+) [RHEA:22068]
  (2R,3R)-2,3-dihydroxy-3-methylpentanoate + NADP(+) = (S)-2-ethyl-2-hydroxy-3-oxobutanoate + NADPH + H(+) [RHEA:13493]
  Cofactors: Mg(2+)
  Evidence for the pathway: by sequence model
Step 3 of 4: Dihydroxy-acid dehydratase, gene ilvD (PputW619_0336), UniProt B1J2M0, EC 4.2.1.9
  (2R)-2,3-dihydroxy-3-methylbutanoate => 3-methyl-2-oxobutanoate + H2O [RHEA:24809]
  (2R,3R)-2,3-dihydroxy-3-methylpentanoate => (S)-3-methyl-2-oxopentanoate + H2O [RHEA:27694]
  Cofactors: [2Fe-2S] cluster, Mg(2+)
  Evidence for the pathway: by sequence model

Pathway: L-isoleucine biosynthesis (amino-acid biosynthesis) in Pseudomonas putida (strain W619).
